One lipid class (a kind of alpha-D-galactosyl-(1->3)-[alpha-L-fucosyl-(1->2)]-beta-D-galactosyl-(1->3)-N-acetyl-beta-D-galactosaminyl-(1->4)-[N-acetyl-alpha-neuraminosyl-(2->8)-N-acetyl-alpha-neuraminosyl-(2->3)]-beta-D-galactosyl-(1->4)-beta-D-glucosyl-(11')-ceramide(2-)), from SwissLipids.
SMILES: [C@@]1(O[C@]([C@@H]([C@H](C1)O)NC(C)=O)([C@@H]([C@@H](CO)O)O)[H])(C([O-])=O)O[C@@H]([C@H]([C@@]2(O[C@](C[C@H](O)[C@H]2NC(=O)C)(C([O-])=O)O[C@H]3[C@H]([C@H](O[C@H]([C@@H]3O)O[C@@H]4[C@H](O[C@H]([C@@H]([C@H]4O)O)OC[C@@H]([C@@H]([C@@H](CCCCCCCCCCCCCC)O)O)NC(=O)*)CO)CO)O[C@H]5[C@@H]([C@H]([C@H]([C@H](O5)CO)O)O[C@@H]6O[C@@H]([C@@H]([C@@H]([C@H]6O[C@@H]7O[C@H]([C@H]([C@H]([C@@H]7O)O)O)C)O[C@H]8O[C@@H]([C@@H]([C@@H]([C@H]8O)O)O)CO)O)CO)NC(C)=O)[H])O)CO

Name of this entry: Ganglioside Gal(Fuc)-GD1b(t18:0).